branched chain amino acid ABC transporter ATP binding protein (PA4910)

Organism: Pseudomonas aeruginosa PAO1
Location: Cytoplasmic Membrane
General function: D-alanine transport
Specific function: ATP binding, ATPase activity

Gene Ontology:
Function: ATP binding; ATPase activity
Process: D-alanine transport